A biosynthetic gene cluster
Organism: Streptomyces aculeolatus (NCBI taxon 270689)
Biosynthetic class: PKS
Locus: DQ272520.1
Annotation: completeness unknown, quality questionable.

Genes, in cluster order
- ABB88517.1 (430 aa, + strand): cytochrome 450 monooxygenase. predicted role: biosynthetic, additional; domains p450
- ABB88518.1 (423 aa, + strand): cytochrome 450 monooxygenase. predicted role: biosynthetic, additional; domains p450
- ABB88519.1 (4308 aa, + strand): polyketide synthase type I. predicted role: biosynthetic; domain order PKS_KS(Hybrid-KS) - PKS_AT - PKS_PP - PKS_KS(Modular-KS) - PKS_AT - PKS_DH - PKS_KR - ACP - PKS_KS(Modular-KS) - PKS_AT - PKS_KR - PKS_PP - PKS_Docking_Cterm
- ABB88520.1 (3554 aa, + strand): polyketide synthase type I. predicted role: biosynthetic; domain order PKS_Docking_Nterm - PKS_KS(Modular-KS) - PKS_AT - PKS_DH - PKS_KR - PKS_PP - PKS_KS(Modular-KS) - PKS_AT - PKS_DH - PKS_KR - PKS_PP - PKS_Docking_Cterm
- ABB88521.1 (2185 aa, + strand): polyketide synthase type I. predicted role: biosynthetic; domain order PKS_Docking_Nterm - PKS_KS(Modular-KS) - PKS_AT - PKS_DH - PKS_ER - PKS_KR - PKS_PP - PKS_Docking_Cterm
- ABB88522.1 (3297 aa, + strand): polyketide synthase type I. predicted role: biosynthetic; domain order PKS_KS(Modular-KS) - PKS_AT - PKS_DH - PKS_KR - PKS_PP - PKS_KS(Modular-KS) - PKS_AT - PKS_KR - PKS_PP - PKS_Docking_Cterm
- ABB88523.1 (1917 aa, + strand): polyketide synthase type I. predicted role: biosynthetic; domain order PKS_Docking_Nterm - PKS_KS(Modular-KS) - PKS_AT - PKS_KR - PKS_PP - Thioesterase
- ABB88524.1 (504 aa, + strand): Baeyer-Villiger monooxygenase. predicted role: biosynthetic, additional

References: PMID 16724457

This cluster makes E-837 (MIBiG BGC0000050).

Compounds
- E-837: C22H34O5, 378.2406 Da; SMILES C\C=C(/C)C(O)C(C)\C=C\C=C(/C)CCC(O)CC1=C(C)C(=O)C(C)(O)O1; bioactivity: antibacterial, antifungal; database ids npatlas:NPA06280, pubchem:11494615